Organism: Mus musculus
Source: MitoCarta3.0 (Rath et al. 2021, PMID:33174596)

Members (2):
- Glrx2 (glutaredoxin 2): (matrix)
- Txn2 (thioredoxin 2): (matrix)

Mitochondrial pathway: Vitamin C metabolism
Parent terms: is a Vitamin metabolism
